Reaction: Phosphatidylserine (homo sapiens) + H(+) = phosphatidylethanolamine + CO2
Mass and charge balanced.
Compounds:
- Phosphatidylserine (homo sapiens) (MNXM1108034; biggM:ps_hs), C8H11NO10P*2, charge -1, SMILES [*]C(=O)OCC(COP(=O)([O-])OC[C@H](N)C(=O)O)OC([*])=O
- H(+) (MNXM1; mnx:PROTON), H, charge 1, SMILES [H+]
- phosphatidylethanolamine (MNXM115; chebi:16038), C7H12NO8P*2, charge 0, SMILES [*]C(=O)OCC(COP(=O)(O)OCCN)OC([*])=O
- CO2 (MNXM13; chebi:16526), CO2, charge 0, SMILES O=C=O

The same reaction in each source database:
- BiGG: CO2 CO2 + Phosphatidylethanolamine (homo sapiens) = H+ + Phosphatidylserine (homo sapiens)

Names: Phosphatidylserine decarboxylase; Psdm Hsc

Source identifiers: BiGG PSDm_hs, BiGG PSDm_hsc
MetaNetX MNXR192019
